ModelSEED biochemistry: compounds

Isocarbamid (cpd20307): formula C8H15N3O2, charge 0, mass 185.0; SMILES CC(C)CNC(=O)N1CCNC1=O; InChIKey SBYAVOHNDJTVPA-UHFFFAOYSA-N; KEGG C19047
Quinonamid (cpd20308): formula C12H6Cl3NO3, charge 0, mass 317.0; SMILES O=C1C(=NC(=O)C(Cl)Cl)C(Cl)C(=O)c2ccccc21; InChIKey JIKPRBMFIPPISY-UHFFFAOYSA-N; KEGG C19048
Cypromid (cpd20309): formula C10H9Cl2NO, charge 0, mass 229.0; SMILES O=C(Nc1ccc(Cl)c(Cl)c1)C1CC1; InChIKey PLQDLOBGKJCDSZ-UHFFFAOYSA-N; KEGG C19049
Delachlor (cpd20310): formula C15H22ClNO2, charge 0, mass 283.0; SMILES Cc1cccc(C)c1N(COCC(C)C)C(=O)CCl; InChIKey BIQOEDQVNIYWPQ-UHFFFAOYSA-N; KEGG C19050
Diethatyl-ethyl (cpd20311): formula C16H22ClNO3, charge 0, mass 311.0; SMILES CCOC(=O)CN(C(=O)CCl)c1c(CC)cccc1CC; InChIKey WFKSADNZWSKCRZ-UHFFFAOYSA-N; KEGG C19051
Flamprop (cpd20312): formula C16H12ClFNO3, charge -1, mass 321.0; SMILES CC(C(=O)[O-])N(C(=O)c1ccccc1)c1ccc(F)c(Cl)c1; InChIKey YQVMVCCFZCMYQB-UHFFFAOYSA-M; KEGG C19052
Monalide (cpd20313): formula C13H18ClNO, charge 0, mass 239.0; SMILES CCCC(C)(C)C(=O)Nc1ccc(Cl)cc1; InChIKey KXGYBSNVFXBPNO-UHFFFAOYSA-N; KEGG C19053
Perfluidone (cpd20314): formula C14H11F3NO4S2, charge -1, mass 378.0; SMILES Cc1cc(S(=O)(=O)c2ccccc2)ccc1[N-]S(=O)(=O)C(F)(F)F; InChIKey FLRVXUUPNBCDRY-UHFFFAOYSA-N; KEGG C19054
Hexaflurate (cpd20315): formula AsF6K, charge 0; SMILES F[As-](F)(F)(F)(F)F.[K+]; InChIKey DITNVAZRXJOPSJ-UHFFFAOYSA-N; synonyms Potassium hexafluoroarsenate; KEGG C19055
Chloramben (cpd20316): formula C7H4Cl2NO2, charge -1, mass 205.0; SMILES Nc1cc(Cl)cc(C(=O)[O-])c1Cl; InChIKey HSSBORCLYSCBJR-UHFFFAOYSA-M; KEGG C19056
Tricamba (cpd20317): formula C8H4Cl3O3, charge -1, mass 254.0; SMILES COc1c(Cl)cc(Cl)c(Cl)c1C(=O)[O-]; InChIKey WCLDITPGPXSPGV-UHFFFAOYSA-M; KEGG C19057
Benzthiazuron (cpd20318): formula C9H9N3OS, charge 0, mass 207.0; SMILES CNC(=O)Nc1nc2ccccc2s1; InChIKey DTCJYIIKPVRVDD-UHFFFAOYSA-N; KEGG C19058
Barban (cpd20319): formula C11H9Cl2NO2, charge 0, mass 257.0; SMILES O=C(Nc1cccc(Cl)c1)OCC#CCCl; InChIKey MCOQHIWZJUDQIC-UHFFFAOYSA-N; synonyms 4-chlorobut-2-yn-1-yl (3-chlorophenyl)carbamate; KEGG C19059; MetaCyc CPD-22416
Chlorbufam (cpd20320): formula C11H10ClNO2, charge 0, mass 223.0; SMILES C#CC(C)OC(=O)Nc1cccc(Cl)c1; InChIKey ULBXWWGWDPVHAO-UHFFFAOYSA-N; KEGG C19060
Phenisopham (cpd20321): formula C19H22N2O4, charge 0, mass 342.0; SMILES CCN(C(=O)Oc1cccc(NC(=O)OC(C)C)c1)c1ccccc1; InChIKey PWEOEHNGYFXZLI-UHFFFAOYSA-N; KEGG C19061
SWEP (cpd20322): formula C8H7Cl2NO2, charge 0, mass 219.0; SMILES COC(=O)Nc1ccc(Cl)c(Cl)c1; InChIKey WOZQBERUBLYCEG-UHFFFAOYSA-N; KEGG C19062
Isopropalin (cpd20323): formula C15H23N3O4, charge 0, mass 309.0; SMILES CCCN(CCC)c1c([N+](=O)[O-])cc(C(C)C)cc1[N+](=O)[O-]; InChIKey NEKOXWSIMFDGMA-UHFFFAOYSA-N; KEGG C19063
Nitralin (cpd20324): formula C13H19N3O6S, charge 0, mass 345.0; SMILES CCCN(CCC)c1c([N+](=O)[O-])cc(S(C)(=O)=O)cc1[N+](=O)[O-]; InChIKey UMKANAFDOQQUKE-UHFFFAOYSA-N; KEGG C19064
Profluralin (cpd20325): formula C14H16F3N3O4, charge 0, mass 347.0; SMILES CCCN(CC1CC1)c1c([N+](=O)[O-])cc(C(F)(F)F)cc1[N+](=O)[O-]; InChIKey ITVQAKZNYJEWKS-UHFFFAOYSA-N; KEGG C19065
Chlomethoxyfen (cpd20326): formula C13H9Cl2NO4, charge 0, mass 313.0; SMILES COc1cc(Oc2ccc(Cl)cc2Cl)ccc1[N+](=O)[O-]; InChIKey DXXVCXKMSWHGTF-UHFFFAOYSA-N; KEGG C19066
Potassium cyanate (cpd20327): formula CKNO, charge 0; SMILES N#C[O-].[K+]; InChIKey GKKCIDNWFBPDBW-UHFFFAOYSA-M; KEGG C19067
Medinoterb acetate (cpd20328): formula C13H16N2O6, charge 0, mass 296.0; SMILES CC(=O)Oc1c([N+](=O)[O-])cc([N+](=O)[O-])c(C)c1C(C)(C)C; InChIKey GZJNBGYLANALSV-UHFFFAOYSA-N; KEGG C19068
Bromofenoxim (cpd20329): formula C13H6Br2N3O6, charge -1, mass 461.0; SMILES O=[N+]([O-])c1ccc(O/N=C/c2cc(Br)c([O-])c(Br)c2)c([N+](=O)[O-])c1; InChIKey XTFNPKDYCLFGPV-OMCISZLKSA-M; KEGG C19069
Clofop (cpd20330): formula C15H12ClO4, charge -1, mass 292.0; SMILES CC(Oc1cccc(Oc2ccc(Cl)cc2)c1)C(=O)[O-]; InChIKey MVJSHNOLKGWVHY-UHFFFAOYSA-M; KEGG C19070
Disul (cpd20331): formula C8H7Cl2O5S, charge -1, mass 286.0; SMILES O=S(=O)([O-])OCCOc1ccc(Cl)cc1Cl; InChIKey HJEINPVZRDJRBY-UHFFFAOYSA-M; KEGG C19071
Erbon (cpd20332): formula C11H9Cl5O3, charge 0, mass 364.0; SMILES CC(Cl)(Cl)C(=O)OCCOc1cc(Cl)c(Cl)cc1Cl; InChIKey KMHZPJNVPCAUMN-UHFFFAOYSA-N; KEGG C19072
Isoxapyrifop (cpd20333): formula C17H16Cl2N2O4, charge 0, mass 382.0; SMILES CC(Oc1ccc(Oc2ncc(Cl)cc2Cl)cc1)C(=O)N1CCCO1; InChIKey ANFHKXSOSRDDRQ-UHFFFAOYSA-N; KEGG C19073
Buturon (cpd20334): formula C12H13ClN2O, charge 0, mass 236.0; SMILES C#CC(C)N(C)C(=O)Nc1ccc(Cl)cc1; InChIKey BYYMILHAKOURNM-UHFFFAOYSA-N; KEGG C19074
Chloroxuron (cpd20335): formula C15H15ClN2O2, charge 0, mass 290.0; SMILES CN(C)C(=O)Nc1cccc(Oc2ccc(Cl)cc2)c1; InChIKey IUNBHEGRIBDSIH-UHFFFAOYSA-N; KEGG C19075
Difenoxuron (cpd20336): formula C16H18N2O3, charge 0, mass 286.0; SMILES COc1ccc(Oc2cccc(NC(=O)N(C)C)c2)cc1; InChIKey YJVUGZMEFMKALF-UHFFFAOYSA-N; KEGG C19076
Fenuron-TCA (cpd20337): formula C11H12Cl3N2O3, charge -1; SMILES CN(C)C(=O)Nc1ccccc1.O=C([O-])C(Cl)(Cl)Cl; InChIKey XDWSZOWLJIWERG-UHFFFAOYSA-M; synonyms Fenuron TCA; KEGG C19077
Methiuron (cpd20346): formula C10H14N2S, charge 0, mass 194.0; SMILES Cc1cccc(NC(=S)N(C)C)c1; InChIKey MMCJEAKINANSOL-UHFFFAOYSA-N; KEGG C19086
Monuron-TCA (cpd20348): formula C11H11Cl4N2O3, charge -1; SMILES CN(C)C(=O)Nc1ccc(Cl)cc1.O=C([O-])C(Cl)(Cl)Cl; InChIKey DUQGREMIROGTTD-UHFFFAOYSA-M; synonyms Monuron TCA; KEGG C19088
Parafluron (cpd20349): formula C10H11F3N2O, charge 0, mass 232.0; SMILES CN(C)C(=O)Nc1ccc(C(F)(F)F)cc1; InChIKey CDHBAZHPEVDWMO-UHFFFAOYSA-N; KEGG C19089
Phenobenzuron (cpd20350): formula C16H14Cl2N2O2, charge 0, mass 336.0; SMILES CN(C)C(=O)N(C(=O)c1ccccc1)c1ccc(Cl)c(Cl)c1; InChIKey QQXXYTVEGCOZRF-UHFFFAOYSA-N; KEGG C19090
Haloxydine (cpd20351): formula C5Cl2F2NO, charge -1, mass 199.0; SMILES O=c1c(Cl)c(F)[n-]c(F)c1Cl; InChIKey MJAWMRVEIWPJRW-UHFFFAOYSA-M; KEGG C19091
Ethidimuron (cpd20352): formula C7H12N4O3S2, charge 0, mass 264.0; SMILES CCS(=O)(=O)c1nnc(N(C)C(=O)NC)s1; InChIKey KCOCSOWTADCKOL-UHFFFAOYSA-N; KEGG C19092
Thiazafluron (cpd20353): formula C6H7F3N4OS, charge 0, mass 240.0; SMILES CNC(=O)N(C)c1nnc(C(F)(F)F)s1; InChIKey BBJPZPLAZVZTGR-UHFFFAOYSA-N; KEGG C19093
Diallat (cpd20354): formula C10H17Cl2NOS, charge 0, mass 269.0; SMILES CC(C)N(C(=O)SC/C(Cl)=C/Cl)C(C)C; InChIKey SPANOECCGNXGNR-UITAMQMPSA-N; synonyms Di-allate; KEGG C19094
Ethiolate (cpd20355): formula C7H15NOS, charge 0, mass 161.0; SMILES CCSC(=O)N(CC)CC; InChIKey WARIWGPBHKPYON-UHFFFAOYSA-N; KEGG C19095
Sulfallate (cpd20356): formula C8H14ClNS2, charge 0, mass 223.0; SMILES C=C(Cl)CSC(=S)N(CC)CC; InChIKey XJCLWVXTCRQIDI-UHFFFAOYSA-N; KEGG C19096
Vernolate (cpd20357): formula C10H21NOS, charge 0, mass 203.0; SMILES CCCSC(=O)N(CCC)CCC; InChIKey OKUGPJPKMAEJOE-UHFFFAOYSA-N; KEGG C19097
Atraton (cpd20358): formula C9H17N5O, charge 0, mass 211.0; SMILES CCNc1nc(NC(C)C)nc(OC)n1; InChIKey PXWUKZGIHQRDHL-UHFFFAOYSA-N; KEGG C19098
Aziprotryne (cpd20359): formula C7H11N7S, charge 0, mass 225.0; SMILES CSc1nc(N=[N+]=[N-])nc(NC(C)C)n1; InChIKey AFIIBUOYKYSPKB-UHFFFAOYSA-N; KEGG C19099
Desmetryn (cpd20360): formula C8H15N5S, charge 0, mass 213.0; SMILES CNc1nc(NC(C)C)nc(SC)n1; InChIKey HCRWJJJUKUVORR-UHFFFAOYSA-N; KEGG C19100
Dipropetryn (cpd20361): formula C11H21N5S, charge 0, mass 255.0; SMILES CCSc1nc(NC(C)C)nc(NC(C)C)n1; InChIKey NPWMZOGDXOFZIN-UHFFFAOYSA-N; KEGG C19101
Eglinazine (cpd20362): formula C7H9ClN5O2, charge -1, mass 231.0; SMILES CCNc1nc(Cl)nc(NCC(=O)[O-])n1; InChIKey IAUFMJOLSFEAIJ-UHFFFAOYSA-M; KEGG C19102
Ipazine (cpd20363): formula C10H18ClN5, charge 0, mass 243.0; SMILES CCN(CC)c1nc(Cl)nc(NC(C)C)n1; InChIKey OWYWGLHRNBIFJP-UHFFFAOYSA-N; KEGG C19103
Methoprotryne (cpd20364): formula C11H21N5OS, charge 0, mass 271.0; SMILES COCCCNc1nc(NC(C)C)nc(SC)n1; InChIKey DDUIUBPJPOKOMV-UHFFFAOYSA-N; KEGG C19104
Proglinazine (cpd20365): formula C8H11ClN5O2, charge -1, mass 245.0; SMILES CC(C)Nc1nc(Cl)nc(NCC(=O)[O-])n1; InChIKey XCXCBWSRDOSZRU-UHFFFAOYSA-M; KEGG C19105
Secbumeton (cpd20366): formula C10H19N5O, charge 0, mass 225.0; SMILES CCNc1nc(NC(C)CC)nc(OC)n1; InChIKey ZJMZZNVGNSWOOM-UHFFFAOYSA-N; KEGG C19106
Isomethiozin (cpd20367): formula C12H20N4OS, charge 0, mass 268.0; SMILES CSc1nnc(C(C)(C)C)c(=O)n1/N=C/C(C)C; InChIKey MZTLOILRKLUURT-NTUHNPAUSA-N; KEGG C19107
Isocil (cpd20368): formula C8H11BrN2O2, charge 0, mass 247.0; SMILES Cc1[nH]c(=O)n(C(C)C)c(=O)c1Br; InChIKey PSYBGEADHLUXCS-UHFFFAOYSA-N; KEGG C19108
Cycluron (cpd20369): formula C11H22N2O, charge 0, mass 198.0; SMILES CN(C)C(=O)NC1CCCCCCC1; InChIKey DQZCVNGCTZLGAQ-UHFFFAOYSA-N; KEGG C19109
Isonoruron (cpd20370): formula C13H22N2O, charge 0, mass 222.0; SMILES CN(C)C(=O)NC1CCC2C3CCC(C3)C12; InChIKey QOBMKVRRANLSMZ-UHFFFAOYSA-N; KEGG C19110
Noruron (cpd20371): formula C13H22N2O, charge 0, mass 222.0; SMILES CN(C)C(=O)NC1CC2CC1C1CCCC21; InChIKey YGLMVCVJLXREAK-UHFFFAOYSA-N; KEGG C19111
Buthidazole (cpd20372): formula C10H16N4O2S, charge 0, mass 256.0; SMILES CN1CC(O)N(c2nnc(C(C)(C)C)s2)C1=O; InChIKey SWMGXKSQWDSBKV-UHFFFAOYSA-N; KEGG C19112
Calcium carbimide (cpd20373): formula CH2CaN2, charge 2; SMILES N=C=N.[Ca+2]; InChIKey UKTCFJDEIPQXRX-UHFFFAOYSA-N; KEGG C19113
Chlorfenac (cpd20374): formula C8H4Cl3O2, charge -1, mass 238.0; SMILES O=C([O-])Cc1c(Cl)ccc(Cl)c1Cl; InChIKey QZXCCPZJCKEPSA-UHFFFAOYSA-M; KEGG C19114
Chlorfenprop-methyl (cpd20375): formula C10H10Cl2O2, charge 0, mass 232.0; SMILES COC(=O)C(Cl)Cc1ccc(Cl)cc1; InChIKey YJKIALIXRCSISK-UHFFFAOYSA-N; KEGG C19115
Credazine (cpd20376): formula C11H10N2O, charge 0, mass 186.0; SMILES Cc1ccccc1Oc1cccnn1; InChIKey DNPSYFHJYIRREW-UHFFFAOYSA-N; KEGG C19116
Cyometrinil (cpd20377): formula C10H7N3O, charge 0, mass 185.0; SMILES N#CCON=C(C#N)c1ccccc1; InChIKey PYKLUAIDKVVEOS-UHFFFAOYSA-N; KEGG C19117
Dimexano (cpd20378): formula C4H6O2S4, charge 0, mass 214.0; SMILES COC(=S)SSC(=S)OC; InChIKey FVCPXLWAKNJIKK-UHFFFAOYSA-N; KEGG C19118
Dinoseb acetate (cpd20379): formula C12H14N2O6, charge 0, mass 282.0; SMILES CCC(C)c1cc([N+](=O)[O-])cc([N+](=O)[O-])c1OC(C)=O; InChIKey RDJTWDKSYLLHRW-UHFFFAOYSA-N; KEGG C19119
Dixanthogen (cpd20380): formula C6H10O2S4, charge 0, mass 242.0; SMILES CCOC(=S)SSC(=S)OCC; InChIKey FVIGODVHAVLZOO-UHFFFAOYSA-N; synonyms EXD; KEGG C19120
Fenthiaprop (cpd20381): formula C16H11ClNO4S, charge -1, mass 349.0; SMILES CC(Oc1ccc(Oc2nc3ccc(Cl)cc3s2)cc1)C(=O)[O-]; InChIKey WHWHBAUZDPEHEM-UHFFFAOYSA-M; KEGG C19121
Hexachloroacetone (cpd20382): formula C3Cl6O, charge 0, mass 262.0; SMILES O=C(C(Cl)(Cl)Cl)C(Cl)(Cl)Cl; InChIKey DOJXGHGHTWFZHK-UHFFFAOYSA-N; KEGG C19122
Methazole (cpd20383): formula C9H6Cl2N2O3, charge 0, mass 260.0; SMILES Cn1c(=O)on(-c2ccc(Cl)c(Cl)c2)c1=O; InChIKey LRUUNMYPIBZBQH-UHFFFAOYSA-N; KEGG C19123
Methoxyphenone (cpd20384): formula C16H16O2, charge 0, mass 240.0; SMILES COc1ccc(C(=O)c2cccc(C)c2)cc1C; InChIKey BWPYBAJTDILQPY-UHFFFAOYSA-N; synonyms 4-Methoxy-3,3'-dimethylbenzophenone; KEGG C19124
Naphthalic anhydride (cpd20385): formula C12H6O3, charge 0, mass 198.0; SMILES O=C1OC(=O)c2cccc3cccc1c23; InChIKey GRSMWKLPSNHDHA-UHFFFAOYSA-N; synonyms 1,8-Naphthalic anhydride; KEGG C19125
Oxapyrazon (cpd20386): formula C12H7BrN3O4, charge -1, mass 338.0; SMILES O=C([O-])C(=O)Nc1cnn(-c2ccccc2)c(=O)c1Br; InChIKey XRGQIRXQFSJBKJ-UHFFFAOYSA-M; KEGG C19126
Proxan (cpd20387): formula C4H7OS2, charge -1, mass 136.0; SMILES CC(C)OC(=S)[S-]; InChIKey UOJYYXATTMQQNA-UHFFFAOYSA-M; KEGG C19127
Pydanon (cpd20388): formula C6H7N2O5, charge -1, mass 188.0; SMILES O=C([O-])CC1(O)CC(=O)NNC1=O; InChIKey BKVRQJSQZDTXCG-UHFFFAOYSA-M; synonyms Hexahydro-4-hydroxy-3,6-dioxopyridazine-4-acetic acid; KEGG C19128
Terbucarb (cpd20389): formula C17H27NO2, charge 0, mass 277.0; SMILES CNC(=O)Oc1c(C(C)(C)C)cc(C)cc1C(C)(C)C; InChIKey PNRAZZZISDRWMV-UHFFFAOYSA-N; KEGG C19129